Kinase or kinase group: IGF1R (insulin like growth factor 1 receptor)
Species: Homo sapiens
Database: Phospho.ELM

Substrates and sites (2):
- ADRB2 (adrenoceptor beta 2): Y132 ETLCVIAVDRYFAITSPFKYQ; Y141 RYFAITSPFKYQSLLTKNKAR; PMID 8910597
- IGF1R (insulin like growth factor 1 receptor): Y973 NNSRLGNGVLYASVNPEYFSA; Y980 GVLYASVNPEYFSAADVYVPD; Y1161 IGDFGMTRDIYETDYYRKGGK; Y1165 GMTRDIYETDYYRKGGKGLLP; Y1166 MTRDIYETDYYRKGGKGLLPV; Y1280 MEPGFREVSFYYSEENKLPEP; Y1281 EPGFREVSFYYSEENKLPEPE; Y1346 LRASFDERQPYAHMNGGRKNE; PMID 8550552, 8940173
